enolase 4
KEGG ortholog K27394
Symbol: ENO4
EC: 4.2.1.11

## Reactions catalysed
* 2-Phospho-D-glycerate <=> Phosphoenolpyruvate + H2O (R00658)

## Pathways
* Glycolysis / Gluconeogenesis (map00010)
* Metabolic pathways (map01100)
* Biosynthesis of secondary metabolites (map01110)
* Carbon metabolism (map01200)
* Biosynthesis of amino acids (map01230)

## Modules
* Glycolysis (Embden-Meyerhof pathway), glucose => pyruvate (M00001)
* Glycolysis, core module involving three-carbon compounds (M00002)
* Gluconeogenesis, oxaloacetate => fructose-6P (M00003)

## Functional classification
* Enzymes > 4. Lyases > 4.2  Carbon-oxygen lyases > 4.2.1  Hydro-lyases > 4.2.1.11  phosphopyruvate hydratase

## Genes in model organisms
* Homo sapiens (human): ENO4
* Mus musculus (house mouse): Eno4
* Rattus norvegicus (rat): Eno4
* Danio rerio (zebrafish): eno4

## Cross-references
* GO: 0004634

## References
* Nakamura N et al. Disruption of a spermatogenic cell-specific mouse enolase 4 (eno4) gene causes sperm structural defects and male infertility. Biol Reprod 88:90 (2013) doi:10.1095/biolreprod.112.107128
